Nubp1 (MGI:MGI:1347073)
GO-CAM causal activity model. Organism: Mus musculus.

Annotated activities:
- Nubp1 acts causally upstream of or within protein localization to cell cortex (occurs in epithelial cell of lung; occurs in left lung epithelium; primary input Numb) [mutant phenotype: PMID 23028652]
- Nubp1 acts causally upstream of or within centrosome localization [mutant phenotype: PMID 23028652]
- Nubp1 acts causally upstream of or within protein localization to cell cortex (occurs in right lung epithelium; occurs in epithelial cell of lung; primary input Numb) [mutant phenotype: PMID 23028652]
- Nubp1 acts causally upstream of or within protein localization to cell cortex (occurs in epithelial cell of lung; occurs in right lung epithelium; primary input Pard3) [mutant phenotype: PMID 23028652]
- Nubp1 acts causally upstream of or within negative regulation of centrosome duplication [mutant phenotype: PMID 16638812]
- Nubp1 acts causally upstream of or within protein localization to cell cortex (occurs in epithelial cell of lung; occurs in left lung epithelium; primary input Pard3) [mutant phenotype: PMID 23028652]
- Nubp1 has protein binding; input Nubp2 [physical interaction: PMID 16638812]
- Nubp1 has protein binding; input Kifc1 [physical interaction: PMID 16638812]